Transcription factor: CC2D1B (coiled-coil and C2 domain containing 1B)
Species: Homo sapiens
Database: CollecTRI
Content: signed transcription factor to target gene interactions collected from curated and text-mined resources

Repressed targets (1):
- HTR1A (5-hydroxytryptamine receptor 1A): SIGNOR; PMID 19423080
